A KEGG ortholog group

This ortholog is leader peptidase HopD.
KEGG ortholog K02506
Symbol: hofD, hopD
EC: 3.4.23.43
